Pathway figure: Schematic representation of the molecular mechanism of SHP2 in the EGFR signaling pathway
Paper: Molecular Mechanism for a Role of SHP2 in Epidermal Growth Factor Receptor Signaling. Yehenew M. Agazie, et al. Mol Cell Biol. 2003 Nov;23(21):7875-7886. PMC207628, F9

Caption: Schematic representation of the molecular mechanism of SHP2 in the EGFR signaling pathway. The five Y's represent autophosphorylation sites on the C-terminal region of the EGFR. SHP2 PTP activity dephosphorylates the most proximal pY, which corresponds to pY992, a binding site of RasGAP shown as GAP SH2.
